Organism: Staphylococcus aureus (strain JH9)

Sub-pathway: betaine aldehyde from choline (cytochrome c reductase route)
Step 1 of 1: Oxygen-dependent choline dehydrogenase, gene betA (SaurJH9_2634), UniProt A5IW37, EC 1.1.99.1, 1.2.1.8
  choline + A = betaine aldehyde + AH2 [RHEA:17433]
  betaine aldehyde + NAD(+) + H2O = glycine betaine + NADH + 2 H(+) [RHEA:15305]
  Cofactors: FAD
  Function: Involved in the biosynthesis of the osmoprotectant glycine betaine. Catalyzes the oxidation of choline to betaine aldehyde and betaine aldehyde to glycine betaine at the same rate.
  Evidence for the pathway: by sequence model

Pathway: betaine biosynthesis via choline pathway (amine and polyamine biosynthesis) in Staphylococcus aureus (strain JH9).
